Iron uptake and metabolism in Pseudomonas putida KT2440
Subsystem of iJN1463, a genome-scale metabolic model of Pseudomonas putida KT2440. It holds 76 reactions and 53 genes.

1. L Aspartate 3 hydroxylase
   2-Oxoglutarate + L-Aspartate + O2 => Erythro 3 HydroxyL aspartate + CO2 + Succinate  (cytosol)
   Genes: PP_4222

2. Ferribactin synthase  P putida specific
   L-2,4-Diaminobutanoate + Erythro 3 HydroxyL aspartate + L-Aspartate + Glycine + N5 hydroxyL ornithine + Ornithine + L-Serine => Ferribactin Pputida KT2440 specific + 6 H2O  (cytosol)
   Genes: pvdD [PP_4219] and pvdL [PP_4243] and pvdI [PP_4221] and pvdJ [PP_4220]

3. Iron (II) transport via diffusion (extracellular to periplasm)
   Fe2+ [extracellular space] <=> Fe2+ [periplasm]

4. Ferrypyoverdine dissociation reduction
   Ferrypyoverdine <=> Fe2+ + Pyoverdine  (periplasm)

5. Ferrypyoverdine  dissociation reduction  Pputida specific
   2 Ferrypyoverdine P putida KT2440 specific + Reduced pyrroloquinoline-quinone <=> 2 Fe2+ + 2 H+ + Pyrroloquinoline-quinone + 2 Pyoverdine P putida specific  (periplasm)

6. Ferroxidase, EC 1.16.3.1
   4 Fe2+ + 4 H+ + O2 => 4 Iron (Fe3+) + 2 H2O  (periplasm)
   Genes: copA-II [PP_5380] or copA-I [PP_2205] or bfr-II [PP_1082]

7. Iron (III) transport via ABC system (periplasm to cytoplasm), EC 3.6.3.30
   ATP [cytosol] + Iron (Fe3+) [periplasm] + H2O [cytosol] => ADP [cytosol] + Iron (Fe3+) [cytosol] + H+ [cytosol] + Phosphate [cytosol]
   Genes: (PP_4881 and PP_4882 and PP_1078) or (fbpA [PP_5196] and PP_5195 and PP_1078)

8. Ferric dicitrate chelation
   2 Citrate + Iron (Fe3+) <=> Fe(III)dicitrate  (cytosol)
   Genes: PP_s0001

9. Ferric dicitrate reductase  frxr 42
   Ferredoxin (reduced form 4:2) + 2 Fe(III)dicitrate => 4 Citrate + Ferredoxin (oxidized form 4:2) + 2 Fe2+  (cytosol)
   Genes: fpr-I [PP_1638]

10. Ferredoxin oxidoreductase
   Ferredoxin (reduced form 4:2) + H+ + NADP+ <=> Ferredoxin (oxidized form 4:2) + NADPH  (cytosol)
   Genes: (fdxA [PP_1625] and fpr-I [PP_1638]) or (fdxA [PP_1625] and fpr-II [PP_4646])

11. Ferredoxin oxidoreductase
   Ferredoxin (reduced form 4:2) + H+ + NAD+ <=> Ferredoxin (oxidized form 4:2) + NADH  (cytosol)
   Genes: fdxA [PP_1625] and fpr-II [PP_4646]

12. Ferric dicitrate reductase  frxr 22
   Ferredoxin oxided form 2Fe 2S + Fe(III)dicitrate => 2 Citrate + Ferredoxin oxided form 2Fe 2S + Fe2+  (cytosol)
   Genes: fdx [PP_0847] and fpr-II [PP_4646]

13. Ferredoxin oxidoreductase
   2 Ferredoxin oxided form 2Fe 2S + H+ + NADP+ <=> 2 Ferredoxin oxided form 2Fe 2S + NADPH  (cytosol)
   Genes: fdx [PP_0847] and fpr-II [PP_4646]

14. Ferredoxin oxidoreductase
   2 Ferredoxin oxided form 2Fe 2S + H+ + NAD+ <=> 2 Ferredoxin oxided form 2Fe 2S + NADH  (cytosol)
   Genes: fdx [PP_0847] and fpr-II [PP_4646]

15. Ferric dicitrate reductase  fmn
   2 Fe(III)dicitrate + Reduced FMN => 4 Citrate + 2 Fe2+ + FMN + 2 H+  (cytosol)
   Genes: fpr-I [PP_1638] or fpr-II [PP_4646]

16. FMN reductase, EC 1.5.1.38, 1.5.1.39, 1.5.1.-
   FMN + H+ + NADPH <=> Reduced FMN + NADP+  (cytosol)
   Genes: fpr-I [PP_1638]

17. Aerobactin reductase
   2 Aerobactin + Reduced FMN => 2 Aerobactin minus Fe3 + 2 Fe2+ + FMN + 2 H+  (cytosol)

18. Aerobactin secretion (to periplasm)
   Aerobactin minus Fe3 [cytosol] + H+ [periplasm] => Aerobactin minus Fe3 [periplasm] + H+ [cytosol]

19. Aerobactin secretion (to extracellular)
   Aerobactin minus Fe3 [periplasm] + H+ [periplasm] => Aerobactin minus Fe3 [extracellular space] + H+ [cytosol]

20. Aerobactin Fe-loading reaction (spontaneous)
   Aerobactin minus Fe3 + Iron (Fe3+) => Aerobactin  (extracellular space)
   Genes: PP_s0001

21. Aerobactin transport via ton system (extracellular)
   Aerobactin [extracellular space] + H+ [periplasm] => Aerobactin [periplasm] + H+ [cytosol]
   Genes: PP_2193 and (exbB [PP_5306] and exbD [PP_5307] and tonB [PP_5308])

22. Aerobactin transport via ABC system (periplasm)
   Aerobactin [periplasm] + ATP [cytosol] + H2O [cytosol] => ADP [cytosol] + Aerobactin [cytosol] + H+ [cytosol] + Phosphate [cytosol]
   Genes: (PP_2417 and PP_2416 and PP_2418) or ((PP_2593 or fatD [PP_2594]) and PP_2592 and fatB [PP_2591])

23. Aerobactin reductase
   2 Aerobactin + FADH2 => 2 Aerobactin minus Fe3 + FAD + 2 Fe2+ + 2 H+  (cytosol)

24. FMN reductase, EC 1.5.1.41, 1.5.1.42, 1.5.1.36, 1.5.1.39, 1.5.1.-
   FMN + H+ + NADH => Reduced FMN + NAD+  (cytosol)
   Genes: fpr-II [PP_4646] or msuE [PP_2764]

25. Ferrichrome reductase
   2 Ferrichrome + Reduced FMN => 2 Fe2+ + 2 Ferrichrome minus Fe(III) + FMN + 2 H+  (cytosol)

26. Ferrichrome (minus Fe) secretion (to periplasm)
   Ferrichrome minus Fe(III) [cytosol] + H+ [periplasm] => Ferrichrome minus Fe(III) [periplasm] + H+ [cytosol]

27. Ferrichrome (minus Fe) secretion (to extracellular)
   Ferrichrome minus Fe(III) [periplasm] + H+ [periplasm] => Ferrichrome minus Fe(III) [extracellular space] + H+ [cytosol]

28. Ferrichrome Fe(III)-loading reaction (spontaneous)
   Iron (Fe3+) + Ferrichrome minus Fe(III) => Ferrichrome  (extracellular space)
   Genes: PP_s0001

29. Ferrichrome transport via ton system (extracellular)
   Ferrichrome [extracellular space] + H+ [periplasm] => Ferrichrome [periplasm] + H+ [cytosol]
   Genes: (PP_0350 and (exbB [PP_5306] and exbD [PP_5307] and tonB [PP_5308])) or (PP_4755 and (exbB [PP_5306] and exbD [PP_5307] and tonB [PP_5308]))

30. Ferrichrome transport via ABC system (periplasm), EC 3.6.3.34
   ATP [cytosol] + Ferrichrome [periplasm] + H2O [cytosol] => ADP [cytosol] + Ferrichrome [cytosol] + H+ [cytosol] + Phosphate [cytosol]
   Genes: (PP_2417 and PP_2416 and PP_2418) or ((PP_2593 or fatD [PP_2594]) and PP_2592 and fatB [PP_2591])

31. Ferrichrome reductase
   FADH2 + 2 Ferrichrome => FAD + 2 Fe2+ + 2 Ferrichrome minus Fe(III) + 2 H+  (cytosol)

32. FMN reductase, EC 1.5.1.38, 1.5.1.39, 1.5.1.-
   FMN + H+ + NADPH => Reduced FMN + NADP+  (cytosol)
   Genes: ssuE [PP_0236] or fpr-I [PP_1638] or fpr-II [PP_4646]

33. Fe-enterobactin reduction (Fe(III)-unloading)
   2 Fe-enterobactin + Reduced FMN => 2 Enterochelin + 2 Fe2+ + FMN + 2 H+  (cytosol)

34. Enterochelin transport (secretion)
   Enterochelin [cytosol] + H+ [periplasm] => Enterochelin [periplasm] + H+ [cytosol]

35. Enterochelin transport (secretion periplasm)
   Enterochelin [periplasm] + H+ [periplasm] => Enterochelin [extracellular space] + H+ [cytosol]

36. Enterobactin Fe(III) binding (spontaneous)
   Enterochelin + Iron (Fe3+) => Fe-enterobactin  (extracellular space)
   Genes: PP_s0001

37. Fe-enterobactin transport via ton system (extracellular)
   Fe-enterobactin [extracellular space] + H+ [periplasm] => Fe-enterobactin [periplasm] + H+ [cytosol]
   Genes: fepA [PP_2242] and (exbB [PP_5306] and exbD [PP_5307] and tonB [PP_5308])

38. Fe-enterobactin transport via ABC system (periplasm), EC 3.6.3.34
   ATP [cytosol] + Fe-enterobactin [periplasm] + H2O [cytosol] => ADP [cytosol] + Fe-enterobactin [cytosol] + H+ [cytosol] + Phosphate [cytosol]

39. Fe-enterobactin reduction (Fe(III)-unloading)
   FADH2 + 2 Fe-enterobactin => 2 Enterochelin + FAD + 2 Fe2+ + 2 H+  (cytosol)

40. Ferroxamine reductase
   2 Generic ferrioxamine-Fe-III + Reduced FMN => 2 Fe2+ + 2 Ferroxamine minus Fe(3) + FMN + 2 H+  (cytosol)

41. Ferroxamine (minus Fe3) secretion (to periplasm)
   Ferroxamine minus Fe(3) [cytosol] + H+ [periplasm] => Ferroxamine minus Fe(3) [periplasm] + H+ [cytosol]

42. Ferroxamine (minus Fe3) secretion (to extracellular)
   Ferroxamine minus Fe(3) [periplasm] + H+ [periplasm] => Ferroxamine minus Fe(3) [extracellular space] + H+ [cytosol]

43. Ferroxamine Fe3-loading reaction (spontaneous)
   Iron (Fe3+) + Ferroxamine minus Fe(3) => Generic ferrioxamine-Fe-III  (extracellular space)
   Genes: PP_s0001

44. Ferroxamine transport via ton system (extracellular)
   Generic ferrioxamine-Fe-III [extracellular space] + H+ [periplasm] => Generic ferrioxamine-Fe-III [periplasm] + H+ [cytosol]
   Genes: PP_0160 and (exbB [PP_5306] and exbD [PP_5307] and tonB [PP_5308])

45. Ferroxamine transport via ABC system (periplasm)
   ATP [cytosol] + Generic ferrioxamine-Fe-III [periplasm] + H2O [cytosol] => ADP [cytosol] + Generic ferrioxamine-Fe-III [cytosol] + H+ [cytosol] + Phosphate [cytosol]
   Genes: (PP_2417 and PP_2416 and PP_2418) or ((PP_2593 or fatD [PP_2594]) and PP_2592 and fatB [PP_2591])

46. Ferroxamine reductase
   FADH2 + 2 Generic ferrioxamine-Fe-III => FAD + 2 Fe2+ + 2 Ferroxamine minus Fe(3) + 2 H+  (cytosol)

47. Mycobactin reductase  fmn
   2 Iron III chelated mycobactin T + Reduced FMN => 2 Fe2+ + FMN + 2 H+ + 2 Mycobactin T  (cytosol)

48. Mycobactin secretion  to periplasm
   H+ [periplasm] + Mycobactin T [cytosol] => H+ [cytosol] + Mycobactin T [periplasm]

49. Mycobactin secretion  to extracellular
   H+ [periplasm] + Mycobactin T [periplasm] => H+ [cytosol] + Mycobactin T [extracellular space]

50. Mycobactin Fe loading reaction  spontaneous
   Iron (Fe3+) + Mycobactin T => Iron III chelated mycobactin T  (extracellular space)
   Genes: PP_s0001

51. Mycobactin transport via ton system  extracellular
   Iron III chelated mycobactin T [extracellular space] + H+ [periplasm] => Iron III chelated mycobactin T [periplasm] + H+ [cytosol]
   Genes: PP_2590 and (exbB [PP_5306] and exbD [PP_5307] and tonB [PP_5308])

52. Mycobactin transport via ABC system  periplasm
   ATP [cytosol] + Iron III chelated mycobactin T [periplasm] + H2O [cytosol] => ADP [cytosol] + Iron III chelated mycobactin T [cytosol] + H+ [cytosol] + Phosphate [cytosol]
   Genes: ((PP_2593 or fatD [PP_2594]) and PP_2592 and fatB [PP_2591]) or (PP_2417 and PP_2416 and PP_2418)

53. Mycobactin reductase  fadh
   FADH2 + 2 Iron III chelated mycobactin T => FAD + 2 Fe2+ + 2 H+ + 2 Mycobactin T  (cytosol)

54. Carboxymycobactin reductase  fmn
   2 Iron(III) chelated carboxymycobactin T (R=8 carbon, final carbon is carboxyl group) + Reduced FMN => 2 Carboxymycobactin T (R=8 carbon, final carbon is carboxyl group) + 2 Fe2+ + FMN + 2 H+  (cytosol)

55. Carboxymycobactin secretion  to periplasm
   Carboxymycobactin T (R=8 carbon, final carbon is carboxyl group) [cytosol] + H+ [periplasm] => Carboxymycobactin T (R=8 carbon, final carbon is carboxyl group) [periplasm] + H+ [cytosol]

56. Carboxymycobactin secretion  to extracellular
   Carboxymycobactin T (R=8 carbon, final carbon is carboxyl group) [periplasm] + H+ [periplasm] => Carboxymycobactin T (R=8 carbon, final carbon is carboxyl group) [extracellular space] + H+ [cytosol]

57. Carboxymycobactin Fe loading reaction  spontaneous
   Carboxymycobactin T (R=8 carbon, final carbon is carboxyl group) + Iron (Fe3+) => Iron(III) chelated carboxymycobactin T (R=8 carbon, final carbon is carboxyl group)  (extracellular space)
   Genes: PP_s0001

58. Carboxymycobactin transport via ton system  extracellular
   Iron(III) chelated carboxymycobactin T (R=8 carbon, final carbon is carboxyl group) [extracellular space] + H+ [periplasm] => Iron(III) chelated carboxymycobactin T (R=8 carbon, final carbon is carboxyl group) [periplasm] + H+ [cytosol]
   Genes: PP_2590 and (exbB [PP_5306] and exbD [PP_5307] and tonB [PP_5308])

59. Carboxymycobactin transport via ABC system  periplasm
   ATP [cytosol] + Iron(III) chelated carboxymycobactin T (R=8 carbon, final carbon is carboxyl group) [periplasm] + H2O [cytosol] => ADP [cytosol] + Iron(III) chelated carboxymycobactin T (R=8 carbon, final carbon is carboxyl group) [cytosol] + H+ [cytosol] + Phosphate [cytosol]
   Genes: ((PP_2593 or fatD [PP_2594]) and PP_2592 and fatB [PP_2591]) or (PP_2417 and PP_2416 and PP_2418)

60. Carboxymycobactin reductase  fadh
   FADH2 + 2 Iron(III) chelated carboxymycobactin T (R=8 carbon, final carbon is carboxyl group) => 2 Carboxymycobactin T (R=8 carbon, final carbon is carboxyl group) + FAD + 2 Fe2+ + 2 H+  (cytosol)

61. Ferric dicitrate reductase  flxr
   Fe(III)dicitrate + Flavodoxin reduced => 2 Citrate + Fe2+ + Flavodoxin semi oxidized  (cytosol)
   Genes: fpr-I [PP_1638] and PP_4628

62. Flavodoxin reductase (NADPH)
   2 Flavodoxin semi oxidized + NADPH => 2 Flavodoxin reduced + H+ + NADP+  (cytosol)
   Genes: fpr-I [PP_1638] and PP_4628

63. Pyoverdine export system
   ATP [cytosol] + H2O [cytosol] + Pyoverdine P putida specific [periplasm] => ADP [cytosol] + H+ [cytosol] + Phosphate [cytosol] + Pyoverdine P putida specific [extracellular space]
   Genes: ompQ [PP_4211] and pvdR [PP_4209] and pvdT [PP_4210]

64. Ferripyoverdine complex formation  P putida KT2440 specific
   Iron (Fe3+) + Pyoverdine P putida specific <=> Ferrypyoverdine P putida KT2440 specific  (extracellular space)
   Genes: PP_s0001

65. Ferrypioverdine  Pputida specific  Ton dependent transport
   Ferrypyoverdine P putida KT2440 specific [extracellular space] + H+ [periplasm] => Ferrypyoverdine P putida KT2440 specific [periplasm] + H+ [cytosol]
   Genes: (PP_0669 and (exbB [PP_5306] and exbD [PP_5307] and tonB [PP_5308])) or (fpvA [PP_4217] and (exbB [PP_5306] and exbD [PP_5307] and tonB [PP_5308])) or (PP_0535 and (exbB [PP_5306] and exbD [PP_5307] and tonB [PP_5308]))

66. Pyoverdine export system
   ATP [cytosol] + H2O [cytosol] + Pyoverdine [periplasm] => ADP [cytosol] + H+ [cytosol] + Phosphate [cytosol] + Pyoverdine [extracellular space]
   Genes: ompQ [PP_4211] and pvdR [PP_4209] and pvdT [PP_4210]

67. Ferripyoverdine complex formation
   Iron (Fe3+) + Pyoverdine <=> Ferrypyoverdine  (extracellular space)
   Genes: PP_s0001

68. Ferrypioverdine  no specific  Ton dependent transport
   Ferrypyoverdine [extracellular space] + H+ [periplasm] => Ferrypyoverdine [periplasm] + H+ [cytosol]
   Genes: (PP_0669 and (exbB [PP_5306] and exbD [PP_5307] and tonB [PP_5308])) or (fpvA [PP_4217] and (exbB [PP_5306] and exbD [PP_5307] and tonB [PP_5308])) or (PP_0535 and (exbB [PP_5306] and exbD [PP_5307] and tonB [PP_5308]))

69. Iron transport from ferric dicitrate via ABC system  periplasm
   ATP [cytosol] + Fe(III)dicitrate [periplasm] + H2O [cytosol] => ADP [cytosol] + Fe(III)dicitrate [cytosol] + H+ [cytosol] + Phosphate [cytosol]
   Genes: ((PP_2593 or fatD [PP_2594]) and PP_2592 and fatB [PP_2591]) or (PP_2417 and PP_2416 and PP_2418)

70. Iron transport from ferric-dicitrate via ABC system (periplasm)
   ATP [cytosol] + Fe(III)dicitrate [periplasm] + H2O [cytosol] => ADP [cytosol] + 2 Citrate [cytosol] + Iron (Fe3+) [cytosol] + H+ [cytosol] + Phosphate [cytosol]
   Genes: ((PP_2593 or fatD [PP_2594]) and PP_2592 and fatB [PP_2591]) or (PP_2417 and PP_2416 and PP_2418)

71. Heme oxygenase 1, EC 1.14.99.3
   5 H+ + 3 NADPH + 3 O2 + Protoheme => Biliverdin cytosol + Carbon monoxide + Fe2+ + 3 H2O + 3 NADP+  (cytosol)
   Genes: hemO [PP_1005] or PP_2582

72. L ornithine 5 monooxygenase
   NADH + O2 + Ornithine => H2O + N5 hydroxyL ornithine + NAD+  (cytosol)
   Genes: pvdA [PP_3796]

73. Protoheme transport via ABC system (periplasm), EC 3.6.3.41
   ATP [cytosol] + H2O [cytosol] + Protoheme [cytosol] => ADP [cytosol] + H+ [cytosol] + Protoheme [periplasm] + Phosphate [cytosol]
   Genes: ccmA [PP_4327] and ccmB [PP_4326] and ccmC [PP_4325]

74. Protoheme transport irreversible out via diffusion (periplasm to extracellular)
   Protoheme [periplasm] => Protoheme [extracellular space]

75. Pyoverdine maduration I
   Ferribactin Pputida KT2440 specific => Pyoverdine precursor I  (periplasm)
   Genes: pvdN [PP_4214] and pvdO [PP_4215] and pvdP [PP_4212]

76. Pyoverdine maduration 2
   Pyoverdine precursor I => Pyoverdine P putida specific  (periplasm)
   Genes: pvdM [PP_4213]